MNXR206861: reaction in the MetaNetX namespace

Reaction: N-acetyl-beta-neuraminate + T antigen (core 1) = sialyl-T antigen + H2O
Not balanced or not checked.
Compounds:
- N-acetyl-beta-neuraminate (MNXM1106047; chebi:58705), C11H18NO9, charge -1, SMILES CC(=O)N[C@H]1[C@H]([C@H](O)[C@H](O)CO)O[C@](O)(C(=O)[O-])C[C@@H]1O
- T antigen (core 1) (MNXM1563875; vmhM:T_antigen), C14H24NO10*, charge 0, SMILES [*][C@H]1O[C@H](CO)[C@H](O)[C@H](O[C@@H]2O[C@H](CO)[C@H](O)[C@H](O)[C@H]2O)[C@H]1NC(C)=O
- sialyl-T antigen (MNXM1564095; vmhM:sT_antigen), C25H40N2O18*, charge -1, SMILES [*][C@H]1O[C@H](CO)[C@H](O)[C@H](O[C@@H]2O[C@H](CO)[C@H](O)[C@H](O[C@]3(C(=O)[O-])C[C@H](O)[C@@H](NC(C)=O)C([C@H](O)[C@H](O)CO)O3)[C@H]2O)[C@H]1NC(C)=O
- H2O (WATER; mnx:WATER), H2O, charge 0, SMILES [H]O[H]

The same reaction in each source database:
- VMH SIAASE_OGLYCAN3e: Water + sialyl-T antigen => N-acetylneuraminate + T antigen (core 1)
- VMH SIAASE_OGLYCAN3epp: Water + sialyl-T antigen => N-acetylneuraminate + T antigen (core 1)
